MNXR167789: reaction in the MetaNetX namespace

Reaction: H(+) (MNXM1) + ADP (MNXM40333) + 1-eicosanoyl-2-(5Z,8Z,11Z,14Z)-eicosatetraenoyl-sn-glycero-3-phosphate (MNXM66904) = ATP (MNXM3) + 1-eicosanoyl-2-(5Z,8Z,11Z,14Z)-eicosatetraenoyl-sn-glycerol (MNXM49759)
Mass and charge balanced.
Compounds:
- H(+) (MNXM1; mnx:PROTON), H, charge 1, SMILES [H+]
- ADP (MNXM40333; chebi:456216), C10H12N5O10P2, charge -3, SMILES NC1=NC=NC2=C1N=CN2[C@@H]1O[C@H](COP(=O)([O-])OP(=O)([O-])[O-])[C@@H](O)[C@H]1O
- 1-eicosanoyl-2-(5Z,8Z,11Z,14Z)-eicosatetraenoyl-sn-glycero-3-phosphate (MNXM66904; chebi:77094), C43H75O8P, charge -2, SMILES CCCCC/C=C\C/C=C\C/C=C\C/C=C\CCCC(=O)O[C@H](COC(=O)CCCCCCCCCCCCCCCCCCC)COP(=O)([O-])[O-]
- ATP (MNXM3; chebi:30616), C10H12N5O13P3, charge -4, SMILES NC1=NC=NC2=C1N=CN2[C@@H]1O[C@H](COP(=O)([O-])OP(=O)([O-])OP(=O)([O-])[O-])[C@@H](O)[C@H]1O
- 1-eicosanoyl-2-(5Z,8Z,11Z,14Z)-eicosatetraenoyl-sn-glycerol (MNXM49759; chebi:87223), C43H76O5, charge 0, SMILES CCCCC/C=C\C/C=C\C/C=C\C/C=C\CCCC(=O)O[C@@H](CO)COC(=O)CCCCCCCCCCCCCCCCCCC

The same reaction in each source database:
- Rhea 40331: 1-eicosanoyl-2-(5Z,8Z,11Z,14Z)-eicosatetraenoyl-sn-glycerol + ATP = 1-eicosanoyl-2-(5Z,8Z,11Z,14Z)-eicosatetraenoyl-sn-glycero-3-phosphate + ADP + H(+)
